Relations of Homo sapiens PCF11 in PhosphoSitePlus, through Pathway Commons

PCF11 has its phosphorylation controlled by WNK1 [PMID 29196535].